Phytanic Acid
organism not stated, Comparative Toxicogenomics Database, MeSH D010831

Phytanic Acid binds to protein:
- PPARA (PMID 19188468)
